SBML model, repository wikipathways/sr24-curation: Disorders of bile acid synthesis and biliary transport (part 1 of 2)
Converted automatically from a diagram. The converter did not recognize some arrows, so a reaction below may stand for an inhibition or another kind of link.

Publication: PMID 28322867

This pathway model displays disorders of bile acid synthesis and biliary transport.
Bile acids have a crucial role in the absorption of lipids and hydrophilic vitamins. Furthermore, bile acids aid in the maintenance of cholesterol homeostasis, excretion of toxic substances, processing of food intake, and used as signaling molecules influencing glucose homeostasis, lipid metabolism, and energy expenditure. First, bile acids with a low solubility (less hydrophilic, unconjugated) must be activated using CoA, so that conjugation to taurine or glycine can happen.
This model includes 20 disorders, of which 14 are enzyme deficiencies, and 6 are related to transporters.
The enzyme deficiencies include 3β-Dehydrogenase deficiency, 5β-Reductase deficiency, Spastic Paraplegia 5A, Cholesterol 7α-hydroxylase deficiency, Sterol 27-hydroxylase deficiency, α-Methylacyl-CoA racemase (AMACR) deficiency, Bile acid amidation defect, and Bile acid-CoA ligase deficiency (BA CoA LD, BACS), congenital bile acid synthesis defect 6 and type 5, D-bifunctional protein deficiency, sterol carrier protein 2 deficiency.
Disorders of transporters are related to deficiencies in ATP8B1 (Progressive familial intrahepatic cholestasis type 1; PFIC1), ABCB11 (Progressive familial intrahepatic cholestasis type 2; PFIC 2), ABCB4 (Progressive familial intrahepatic cholestasis type 3), and ABCC2 (Dubin-Johnson syndrome), as well as Rotor Syndrome (linked to two distinct genes, OATP1B1 and OATP1B3, related to taurocholate and glycocholate transport).
This pathway is based on Chapter 34 of Blau’s ‘Physicians Guide to the Diagnosis, Treatment, and Follow-Up of Inherited Metabolic Diseases (ISBN 3642403360 (978-3642403361)), edition 4 (and is currently in the process of being updated to edition 5, Chapter 56). We would like to thank two authors from this chapter (Frédéric M. Vaz and Sacha Ferdinandusse) for their efforts in curating this pathway model!
[CONVERSION:idd97fd41] Interaction is not connected [CATALYSIS:id2d072a05] Interaction is not connected [LINE:df4b2] Invalid interaction type. [LINE:idad9c094] Invalid interaction type. [LINE:cf34f] Invalid interaction type. [LINE:id320ee1dc] Invalid interaction type. [LINE:b1016] Invalid interaction type. [ARROW:idd8930902] Invalid interaction type "ARROW" as an output from reaction. [ARROW:idd798fa7b] Invalid interaction type "ARROW" as an output from reaction. [ARROW:idd7817ca2] Invalid interaction type "ARROW" as an output from reaction. [ARROW:ide9c3da6f] Invalid interaction type "ARROW" as an output from reaction. [ARROW:id6849c723] Invalid interaction type "ARROW" as an output from reaction. [ARROW:id3489c87f] Invalid interaction type "ARROW" as an output from reaction. [ARROW:id5fea9a7b] Invalid interaction type "ARROW" as an output from reaction. [ARROW:idc0681f6f] Invalid interaction type "ARROW" as an output from reaction. [ARROW:idda6dfe89] Invalid interaction type "ARROW" as an output from reaction. [ARROW:id6f079e19] Invalid interaction type "ARROW" as an output from reaction. [ARROW:idaeddea7] Invalid interaction type "ARROW" as an output from reaction. [ARROW:id233c16cc] Invalid interaction type "ARROW" as an output from reaction. [ARROW:d3fe3] Invalid interaction type "ARROW" as an output from reaction. [ARROW:id25909c21] Invalid interaction type "ARROW" as an output from reaction. [ARROW:idd90ed142] Invalid interaction type "ARROW" as an output from reaction. [ARROW:id3b472f96] Invalid interaction type "ARROW" as an output from reaction. [ARROW:id1dfdbe41] Invalid interaction type "ARROW" as an output from reaction. [ARROW:id71afd832] Invalid interaction type "ARROW" as an output from reaction. [ARROW:idd317f167] Invalid interaction type "ARROW" as an output from reaction. [ARROW:bd8bd] Invalid interaction type "ARROW" as an output from reaction. [ARROW:id44537f] Invalid interaction type "ARROW" as an output from reaction. [ARROW:id61b87798] Invalid interaction type "ARROW" as an output from reaction. [ARROW:ide5388cc8] Invalid interaction type "ARROW" as an output from reaction. [ARROW:ideae69b19] Invalid interaction type "ARROW" as an output from reaction. [ARROW:id5ea9efcd] Invalid interaction type "ARROW" as an output from reaction. [ARROW:idad4eb25f] Invalid interaction type "ARROW" as an output from reaction. [ARROW:id422980ff] Invalid interaction type "ARROW" as an output from reaction. [ARROW:idb62707cc] Invalid interaction type "ARROW" as an output from reaction. [ARROW:id81b7b588] Invalid interaction type "ARROW" as an output from reaction. [ARROW:e72b1] Invalid interaction type "ARROW" as an output from reaction. [ARROW:id746bf0a1] Invalid interaction type "ARROW" as an output from reaction. [ARROW:idf21496f2] Invalid interaction type "ARROW" as an output from reaction. [ARROW:idb4c4e81b] Invalid interaction type "ARROW" as an output from reaction. [ARROW:id66073b05] Invalid interaction type "ARROW" as an output from reaction. [ARROW:b0ece] Invalid interaction type "ARROW" as an output from reaction. [ARROW:iddb88a2be] Invalid interaction type "ARROW" as an output from reaction. [ARROW:idf4e5f0ca] Invalid interaction type "ARROW" as an output from reaction. [ARROW:id7b078db0] Invalid interaction type "ARROW" as an output from reaction. [ARROW:id891a2f53] Invalid interaction type "ARROW" as an output from reaction. [ARROW:idf3fb0c04] Invalid interaction type "ARROW" as an output from reaction. [ARROW:idd6db2db9] Invalid interaction type "ARROW" as an output from reaction. [ARROW:id2401001d] Invalid interaction type "ARROW" as an output from reaction. [BioPax:e99] No pubmed identifier defined for publication: title: Physicians Guide to the Diagnosis, Treatment, and Follow-Up of Inherited Metabolic Diseases [BioPax:a14] No pubmed identifier defined for publication: title: Physician's Guide to the Diagnosis, Treatment, and Follow-Up of Inherited Metabolic Diseases [Label:aee45] Label cannot be part of reaction. Tranforming to Unknown [Label:a7126] Label cannot be part of reaction. Tranforming to Unknown [Label:d0e4e] Label cannot be part of reaction. Tranforming to Unknown [Label:bbeac] Label cannot be part of reaction. Tranforming to Unknown [Label:a293f] Label cannot be part of reaction. Tranforming to Unknown [Label:d7f7d] Label cannot be part of reaction. Tranforming to Unknown [Label:e61d9] Label cannot be part of reaction. Tranforming to Unknown [Label:b5ee6] Label cannot be part of reaction. Tranforming to Unknown [Label:a0972] Label cannot be part of reaction. Tranforming to Unknown [Label:ab185] Label cannot be part of reaction. Tranforming to Unknown [Label:c9359] Label cannot be part of reaction. Tranforming to Unknown [Label:bbe71] Label cannot be part of reaction. Tranforming to Unknown [Label:c0ad7] Label cannot be part of reaction. Tranforming to Unknown [Label:c5b2c] Label cannot be part of reaction. Tranforming to Unknown [Label:d3833] Label cannot be part of reaction. Tranforming to Unknown [Label:ea3c9] Label cannot be part of reaction. Tranforming to Unknown [Label:c5d24] Label cannot be part of reaction. Tranforming to Unknown [Label:cc569] Label cannot be part of reaction. Tranforming to Unknown [Label:dd5ab] Label cannot be part of reaction. Tranforming to Unknown [Label:ce805] Label cannot be part of reaction. Tranforming to Unknown [Label:b9802] Label cannot be part of reaction. Tranforming to Unknown [Label:b0872] Label cannot be part of reaction. Tranforming to Unknown [Label:aa859] Label cannot be part of reaction. Tranforming to Unknown [:c3979] ROUNDED_RECTANGLE cannot be part of a complex. Skipping. [:f2a80] OVAL cannot be part of a complex. Skipping. [:f6a07] OVAL cannot be part of a complex. Skipping. [:e65c5] OVAL cannot be part of a complex. Skipping. [:bb4fa] OVAL cannot be part of a complex. Skipping. [:e11c0] OVAL cannot be part of a complex. Skipping. [Complex:b32c4] Empty element is invalid [BiopaxReference:e99] Publication is invalid. [BiopaxReference:a14] Publication is invalid.

Compartments: 
    PEROXISOME (size 1); 
   CYTOSOL (size 1); 'Neutral' pathway

also known as 'Classic' pathway; More significant in adults. (size 1); CANALICULUS (size 1); HEPATOCYTE (size 1); comp_5 (size 1); 
ENDOPLASMATIC RETICULUM   (size 1); default (size 1)

Species
- cholyl-CoA [
    PEROXISOME]: symbol species_0; initial 0; CHEBI:15519
- Bilirubin glucuronide [CANALICULUS]: symbol species_1; initial 0; CHEBI:16427
- phosphatidylcholines [HEPATOCYTE]: symbol species_2; initial 0; CHEBI:49183
- MRP4 [default]: symbol species_3; initial 0; UniProt O15439 ABCC4. AKA ABBC4 (PMID:21103970); according to UniProt ABCC4 is the correct gene name.
- Aldo-keto reductase 
family 1 member C4 ['Neutral' pathway

also known as 'Classic' pathway; More significant in adults.]: symbol species_4; initial 0; UniProt P17516 AKR1C4
- Bilirubin glucuronide [HEPATOCYTE]: symbol species_5; initial 0; CHEBI:16427
- AMACR [
    PEROXISOME]: symbol species_6; initial 0; UniProt Q9UHK6 AMACR
- Sterol 27-hydroxylase deficiency ['Neutral' pathway

also known as 'Classic' pathway; More significant in adults.]: symbol species_7; initial 0; OMIM:213700. Alternative name: Cerebrotendinous Xanthomatosis (CTX)
- Congenital bile acid synthesis defect 6 [
    PEROXISOME]: symbol species_8; initial 0; OMIM:617308. Abbreviation: CBAS6
- Very long-chain 
acyl-CoA synthetase [
ENDOPLASMATIC RETICULUM  ]: symbol species_9; initial 0; UniProt O14975 SLC27A2. Full name: very long chain acyl-CoA synthase (VLCS)/di-/trihydroxycholestanoic acid-CoA ligase Check annotation of this enzyme!
- ABCC2 deficiency [HEPATOCYTE]: symbol species_10; initial 0; OMIM:237500. Alternative name: Dubin-Johnson syndrome (DJS) Second OMIM identifier: 601107
- 7alpha,26-dihydroxy-5beta-cholestan-3-one ['Neutral' pathway

also known as 'Classic' pathway; More significant in adults.]: symbol species_11; initial 0; CHEBI:48778
- (25R)-3alpha,7alpha-Dihydroxy-5beta-cholestanoyl-CoA ['Neutral' pathway

also known as 'Classic' pathway; More significant in adults.]: symbol species_12; initial 0; HMDB HMDB0060304
- OSTα [default]: symbol species_13; initial 0; UniProt Q86UW1 SLC51A. heteromeric transporter OSTα-OSTβ , assumed to be gene SLC51A based on UniProt entry (gene name not mentioned in publication)
- 5beta-cholestane-3alpha,7alpha,26-triol ['Neutral' pathway

also known as 'Classic' pathway; More significant in adults.]: symbol species_14; initial 0; CHEBI:28540
- ILBP [default]: symbol species_15; initial 0; UniProt P51161 FABP6. AKA FABP6
- Congenital bile
acid synthesis
defect type 5 [
ENDOPLASMATIC RETICULUM  ]: symbol species_16; initial 0; OMIM:616278. AKA CBaS5
- Spastic Paraplegia 5A ['Neutral' pathway

also known as 'Classic' pathway; More significant in adults.]: symbol species_17; initial 0; OMIM:603711. Alternative name: Oxysterol 7α-hydroxylase deficiency
- BSEP [default]: symbol species_18; initial 0; UniProt O95342 ABCB11. AKA ABCB11
- 3α,7α,12α-trihydroxy-24-oxo-5β-cholestan-26-oyl-CoA [
    PEROXISOME]: symbol species_19; initial 0; CHEBI:27379
- Sterol carrier protein 2 deficiency  [
    PEROXISOME]: symbol species_20; initial 0; OMIM:613724
- 3alpha,7alpha-Dihydroxy-5beta-cholest-24-enoyl-CoA [
    PEROXISOME]: symbol species_21; initial 0; CHEBI:27393
- Bile acid ['Neutral' pathway

also known as 'Classic' pathway; More significant in adults.]: symbol species_22; initial 0; CHEBI:36277
- cholate [
   CYTOSOL]: symbol species_23; initial 0; CHEBI:29747
- AMACR deficiency [
    PEROXISOME]: symbol species_24; initial 0; OMIM:604489. Full name: α-Methylacyl-CoA racemase deficiency
- HSD3B7 ['Neutral' pathway

also known as 'Classic' pathway; More significant in adults.]: symbol species_25; initial 0; Ensembl ENSG00000099377
- Phosphatidylserine ['Neutral' pathway

also known as 'Classic' pathway; More significant in adults.]: symbol species_26; initial 0; CHEBI:18303
- (25R)-3alpha,7alpha,12alpha-Trihydroxy-5beta-cholestan-26-oyl-CoA [
ENDOPLASMATIC RETICULUM  ]: symbol species_27; initial 0; CHEBI:37642. AKA THC-CoA
- Glycochenodeoxycholic acid [
   CYTOSOL]: symbol species_28; initial 0; CHEBI:36274
- MRP3 [default]: symbol species_29; initial 0; UniProt O15438 ABCC3. AKA ABCC3
- glycocholate [default]: symbol species_30; initial 0; CHEBI:29746
- SLC27A5 [
    PEROXISOME]: symbol species_31; initial 0; Ensembl ENSG00000083807
- 5beta-cholestane-3alpha,7alpha,12alpha,26-tetrol ['Neutral' pathway

also known as 'Classic' pathway; More significant in adults.]: symbol species_32; initial 0; CHEBI:17278
- 5beta-cholestane-3alpha,7alpha,12alpha-triol ['Neutral' pathway

also known as 'Classic' pathway; More significant in adults.]: symbol species_33; initial 0; CHEBI:16496
- SLCO1B3 ['Neutral' pathway

also known as 'Classic' pathway; More significant in adults.]: symbol species_34; initial 0; UniProt Q9NPD5 SLCO1B3
- cholesterol ['Neutral' pathway

also known as 'Classic' pathway; More significant in adults.]: symbol species_35; initial 0; CHEBI:16113
- CYP7A1 ['Neutral' pathway

also known as 'Classic' pathway; More significant in adults.]: symbol species_36; initial 0; Ensembl ENSG00000167910. aka sterol 7α-hydroxylase
- Bile acid-CoA:amino acid 
N-acyltransferase [
   CYTOSOL]: symbol species_37; initial 0; UniProt Q14032 BAAT. amino acid N-acyltransferase (BAAT), which has a dual localization (peroxisome and cytosol)
- ACOX2 [
    PEROXISOME]: symbol species_38; initial 0; Ensembl ENSG00000168306
- 5beta-cholestane-3alpha,7alpha-diol ['Neutral' pathway

also known as 'Classic' pathway; More significant in adults.]: symbol species_39; initial 0; CHEBI:28047
- 5beta-Cholestane-3alpha,7alpha,27-triol ['Neutral' pathway

also known as 'Classic' pathway; More significant in adults.]: symbol species_40; initial 0; HMDB HMDB0060138. Alternative name: 5β-Cholestan-3α,7α,27-triol
- phosphatidylcholines [CANALICULUS]: symbol species_41; initial 0; CHEBI:49183
- AKR1D1 ['Neutral' pathway

also known as 'Classic' pathway; More significant in adults.]: symbol species_42; initial 0; Ensembl ENSG00000122787
- 7alpha-Hydroxy-4-cholesten-3-one ['Neutral' pathway

also known as 'Classic' pathway; More significant in adults.]: symbol species_43; initial 0; CHEBI:17899
- taurocholate [default]: symbol species_44; initial 0; CHEBI:36257. AKA cholyltaurine
- ASBT [default]: symbol species_45; initial 0; UniProt Q12908 SLC10A2. AKA SLC10A2
- OATP1B3 [default]: symbol species_46; initial 0; UniProt Q9NPD5 SLCO1B3. AKA SLCO1B3
- Taurine [
    PEROXISOME]: symbol species_47; initial 0; CHEBI:507393
- 3alpha,7alpha,24-trihydroxy
-5beta-cholestan-26-oyl-CoA [
    PEROXISOME]: symbol species_48; initial 0
- 5β-Reductase deficiency ['Neutral' pathway

also known as 'Classic' pathway; More significant in adults.]: symbol species_49; initial 0; OMIM:604741. Full name: Δ4-3-Oxosteroid-5β-reductase (SRD5B1) deficiency
- Taurocholic acid [
   CYTOSOL]: symbol species_50; initial 0; CHEBI:36257
- SLCO1B1 ['Neutral' pathway

also known as 'Classic' pathway; More significant in adults.]: symbol species_51; initial 0; UniProt Q9Y6L6 SLCO1B1
- CYP27A1 ['Neutral' pathway

also known as 'Classic' pathway; More significant in adults.]: symbol species_52; initial 0; Ensembl ENSG00000135929. AKA sterol 27-hydroxylase
- HSD17B4 [
    PEROXISOME]: symbol species_53; initial 0; Ensembl ENSG00000133835
- Enterohepatic circulation of bile acids ['Neutral' pathway

also known as 'Classic' pathway; More significant in adults.]: symbol species_54; initial 0
- CYP8B1 ['Neutral' pathway

also known as 'Classic' pathway; More significant in adults.]: symbol species_55; initial 0; UniProt Q9UNU6 CYP8B1
- 7alpha,26-dihydroxycholest-4-en-3-one ['Neutral' pathway

also known as 'Classic' pathway; More significant in adults.]: symbol species_56; initial 0; CHEBI:48825
- Bile acid amidation defect [
   CYTOSOL]: symbol species_57; initial 0; OMIM:602938. Full name: Bile acid-CoA: amino acid N-acyltransferase (BAAT) deficiency
- SCPx [
    PEROXISOME]: symbol species_58; initial 0; UniProt P22307 SCP2. Isoforms SCP2 and SCPx cooperate in peroxisomal oxidation of certain naturally occurring tetramethyl-branched fatty acyl-CoA [Source: UniProt]
- (25S)-3alpha,7alpha-Dihydroxy-5beta-cholestanoyl-CoA [
    PEROXISOME]: symbol species_59; initial 0; HMDB HMDB0060306
- Taurochenodeoxycholic acid [
   CYTOSOL]: symbol species_60; initial 0; CHEBI:16525
- (25R)-3alpha,7alpha-Dihydroxy-5beta-cholestanoyl-CoA [
    PEROXISOME]: symbol species_61; initial 0; HMDB HMDB0060304
- 7alpha,12alpha-Dihydroxy-4-cholesten-3-one ['Neutral' pathway

also known as 'Classic' pathway; More significant in adults.]: symbol species_62; initial 0; CHEBI:28477
- Bilirubin disposal [default]: symbol species_63; initial 0
- 3β-Dehydrogenase deficiency ['Neutral' pathway

also known as 'Classic' pathway; More significant in adults.]: symbol species_64; initial 0; OMIM:607764. Full name: 3β-Hydroxy-Δ5-C27-steroid dehydrogenase/isomerase deficiency (C27-3β-HSD)
- NTCP [default]: symbol species_65; initial 0; UniProt Q14973 SLC10A1. AKA SLC10A1
- OATP1B3 disease ['Neutral' pathway

also known as 'Classic' pathway; More significant in adults.]: symbol species_66; initial 0; OMIM:605495. Alternative name: Rotor syndrome OMIM identifier of Rotor syndrome: 605495
- 3alpha,7alpha,12alpha-trihydroxy-5beta-cholestan-26-al ['Neutral' pathway

also known as 'Classic' pathway; More significant in adults.]: symbol species_67; initial 0; CHEBI:16466
- glycocholate ['Neutral' pathway

also known as 'Classic' pathway; More significant in adults.]: symbol species_68; initial 0; CHEBI:29746
- ABCD3 or PMP70 [
ENDOPLASMATIC RETICULUM  ]: symbol species_69; initial 0; UniProt P28288 ABCD3
- 3β-Dehydrogenase 
deficiency ['Neutral' pathway

also known as 'Classic' pathway; More significant in adults.]: symbol species_70; initial 0; OMIM:607764. Full name: 3β-Hydroxy-Δ5-C27-steroid dehydrogenase/isomerase deficiency (C27-3β-HSD)
- 3alpha,7alpha-dihydroxy-24-oxo-5beta-cholestan-26-oyl-CoA [
    PEROXISOME]: symbol species_71; initial 0; CHEBI:87704
- (24R,25R)-3alpha,7alpha,12alpha,24-tetrahydroxy
-5beta-cholestan-26-oyl-CoA [
    PEROXISOME]: symbol species_72; initial 0; CHEBI:52050
- 3alpha,7alpha,12alpha-trihydroxy-5beta-cholestan-26-oic acid [
ENDOPLASMATIC RETICULUM  ]: symbol species_73; initial 0; CHEBI:18402. AKA THCA, trihydroxycholestanoic acid, 3α,7α,12α-trihydroxy-5β-cholestanoic acid
- 7-alpha-Hydroxycholesterol ['Neutral' pathway

also known as 'Classic' pathway; More significant in adults.]: symbol species_74; initial 0; CHEBI:17500
- 27-Hydroxycholesterol ['Neutral' pathway

also known as 'Classic' pathway; More significant in adults.]: symbol species_75; initial 0; CHEBI:17703. C27-carboxylic acid
- OATP1B1 [default]: symbol species_76; initial 0; UniProt Q9Y6L6 SLCO1B1. AKA SLCO1B1
- MRP2 [default]: symbol species_77; initial 0; UniProt Q92887 ABCC2. AKA ABCC2
- Glycocholic acid [
   CYTOSOL]: symbol species_78; initial 0; CHEBI:17687
- cf3c5 [default]: symbol species_79; initial 0
- taurocholate ['Neutral' pathway

also known as 'Classic' pathway; More significant in adults.]: symbol species_80; initial 0; CHEBI:36257. AKA cholyltaurine
- ABCB4 deficiency [HEPATOCYTE]: symbol species_81; initial 0; OMIM:602347. Alternative name: Progressive familial intrahepatic cholestasis type 3
- 3alpha,7alpha-dihydroxy-5beta-cholestan-26-al ['Neutral' pathway

also known as 'Classic' pathway; More significant in adults.]: symbol species_82; initial 0; CHEBI:27428
- Bile acid [CANALICULUS]: symbol species_83; initial 0; CHEBI:36277
- Cholesterol 7α-hydroxylase deficiency ['Neutral' pathway

also known as 'Classic' pathway; More significant in adults.]: symbol species_84; initial 0; OMIM:118455
- 7alpha,12alpha-dihydroxy-5beta-cholestan-3-one ['Neutral' pathway

also known as 'Classic' pathway; More significant in adults.]: symbol species_85; initial 0; CHEBI:2288
- 3beta-Hydroxy-5-cholestenoic acid ['Neutral' pathway

also known as 'Classic' pathway; More significant in adults.]: symbol species_86; initial 0; CHEBI:81014
- 3beta,7alpha-Dihydroxy-5-cholestenoate ['Neutral' pathway

also known as 'Classic' pathway; More significant in adults.]: symbol species_87; initial 0; HMDB HMDB0012454. Alternative name: 3β,7α-Dihydroxy-5-cholestenoic acid
- CYP7B1 ['Neutral' pathway

also known as 'Classic' pathway; More significant in adults.]: symbol species_88; initial 0; Ensembl ENSG00000172817
- ABCC2 [CANALICULUS]: symbol species_89; initial 0; Ensembl ENSG00000023839
- ABCB11 [CANALICULUS]: symbol species_90; initial 0; Ensembl ENSG00000073734
- OATP1B1 disease ['Neutral' pathway

also known as 'Classic' pathway; More significant in adults.]: symbol species_91; initial 0; OMIM:604843. Alternative name: Rotor syndrome OMIM identifier of Rotor syndrome: 605495
- OSTβ [default]: symbol species_92; initial 0; UniProt Q86UW2 SLC51B. heteromeric transporter OSTα-OSTβ , assumed to be gene SLC51B based on UniProt entry (gene name not mentioned in publication)
- Conversion
Metabolite
Legend
Protein
Disease
Connection to disease

Transporters:
Catalysis
GeneProduct ['Neutral' pathway

also known as 'Classic' pathway; More significant in adults.]: symbol species_93; initial 0
- ABCB11 deficiency ['Neutral' pathway

also known as 'Classic' pathway; More significant in adults.]: symbol species_94; initial 0; OMIM:603201. Alternative name: Progressive familial intrahepatic cholestasis type 2 (PFIC2)
- Phosphatidylserine [CANALICULUS]: symbol species_95; initial 0; CHEBI:18303
- ABCB4 [CANALICULUS]: symbol species_96; initial 0; Ensembl ENSG00000005471
- ATP8B1 [CANALICULUS]: symbol species_97; initial 0; Ensembl ENSG00000081923
- (25S)-3alpha,7alpha,12alpha-trihydroxy-5beta-cholestanoyl-CoA [
    PEROXISOME]: symbol species_98; initial 0; CHEBI:37643
- Bile acid-CoA:amino acid 
N-acyltransferase [
   CYTOSOL]: symbol species_99; initial 0; UniProt Q14032 BAAT. amino acid N-acyltransferase (BAAT), which has a dual localization (peroxisome and cytosol)
- 3alpha,7alpha-dihydroxy-5beta-cholestan-26-oic acid ['Neutral' pathway

also known as 'Classic' pathway; More significant in adults.]: symbol species_100; initial 0; CHEBI:16577
- D-bifunctional protein deficiency [
    PEROXISOME]: symbol species_101; initial 0; OMIM:261515. Abbreviation: DBP deficiency Alternative names: 17-beta-hydroxysteroid dehydrogenase IV deficiency, Peroxisomal bifunctional enzyme (PBFE) deficiency
- BACS [
ENDOPLASMATIC RETICULUM  ]: symbol species_102; initial 0; UniProt Q9Y2P5 SLC27A5. AKA Bile acid-CoA ligase, gene symbol: SLC27A5, Long-chain fatty acid transport protein 5
- CBH [
   CYTOSOL]: symbol species_103; initial 0; UniProt P54965 cbh. AKA conjugated bile acid hydrolase, or CBAH, bacterial conversion Tentatively annotated for species Clostridium perfringens (strain 13 / Type A), C. perfringens, based on Table 1 from PMID: 30098054
- Bile acid-CoA ligase deficiency [
   CYTOSOL]: symbol species_104; initial 0; OMIM:603314. Abbreviation: BA CoA LD
- 7alpha-hydroxy-5beta-cholestan-3-one ['Neutral' pathway

also known as 'Classic' pathway; More significant in adults.]: symbol species_105; initial 0; CHEBI:2290
- 3alpha,7alpha,12alpha-Trihydroxy-5beta-cholest-24-enoyl-CoA [
    PEROXISOME]: symbol species_106; initial 0; CHEBI:27505
- ATP8B1 deficiency ['Neutral' pathway

also known as 'Classic' pathway; More significant in adults.]: symbol species_107; initial 0; OMIM:211600. Alternative name: Progressive familial intrahepatic cholestasis type 1 (PFIC1)
- (25R)-3alpha,7alpha,12alpha-Trihydroxy-5beta-cholestan-26-oyl-CoA [
    PEROXISOME]: symbol species_108; initial 0; CHEBI:37642. AKA THC-CoA
- chenodeoxycholate(1-) [
   CYTOSOL]: symbol species_109; initial 0; CHEBI:36234
- Bile acid-CoA
ligase deficiency [
ENDOPLASMATIC RETICULUM  ]: symbol species_110; initial 0; OMIM:603314. OMIM for gene, no disease available yet.
- Chenodeoxycholoyl-CoA [
    PEROXISOME]: symbol species_111; initial 0; CHEBI:28701
- MDR1 [default]: symbol species_112; initial 0; UniProt P08183 ABCB1. AKA ABCB1A (PMID:21103970), UniProt: ABCB1 (ABCB1A is used for mouse). MDR1A in Figure (PMID:21103970)

Reactions
1. id772575f6 (biochemical reaction): 3alpha,7alpha-Dihydroxy-5beta-cholest-24-enoyl-CoA [
    PEROXISOME] => 3alpha,7alpha,24-trihydroxy
-5beta-cholestan-26-oyl-CoA [
    PEROXISOME] + D-bifunctional protein deficiency [
    PEROXISOME]
   catalyst: HSD17B4 [
    PEROXISOME]
   Reactome R-HSA-193535
2. idb08b76ca (biochemical reaction): 5beta-cholestane-3alpha,7alpha-diol ['Neutral' pathway

also known as 'Classic' pathway; More significant in adults.] => 5beta-Cholestane-3alpha,7alpha,27-triol ['Neutral' pathway

also known as 'Classic' pathway; More significant in adults.] + Sterol 27-hydroxylase deficiency ['Neutral' pathway

also known as 'Classic' pathway; More significant in adults.]
   catalyst: CYP27A1 ['Neutral' pathway

also known as 'Classic' pathway; More significant in adults.]
   Reactome R-HSA-193393
3. id150cea16 (biochemical reaction): 27-Hydroxycholesterol ['Neutral' pathway

also known as 'Classic' pathway; More significant in adults.] => 3beta-Hydroxy-5-cholestenoic acid ['Neutral' pathway

also known as 'Classic' pathway; More significant in adults.] + Sterol 27-hydroxylase deficiency ['Neutral' pathway

also known as 'Classic' pathway; More significant in adults.]
   rhea 46093
4. id7b10a8ea (biochemical reaction): 7alpha-Hydroxy-4-cholesten-3-one ['Neutral' pathway

also known as 'Classic' pathway; More significant in adults.] => 7alpha-hydroxy-5beta-cholestan-3-one ['Neutral' pathway

also known as 'Classic' pathway; More significant in adults.] + 5β-Reductase deficiency ['Neutral' pathway

also known as 'Classic' pathway; More significant in adults.]
   catalyst: AKR1D1 ['Neutral' pathway

also known as 'Classic' pathway; More significant in adults.]
   rhea 46641
5. ide0957da7 (biochemical reaction): cholesterol ['Neutral' pathway

also known as 'Classic' pathway; More significant in adults.] => 27-Hydroxycholesterol ['Neutral' pathway

also known as 'Classic' pathway; More significant in adults.] + Sterol 27-hydroxylase deficiency ['Neutral' pathway

also known as 'Classic' pathway; More significant in adults.]
   catalyst: CYP27A1 ['Neutral' pathway

also known as 'Classic' pathway; More significant in adults.]
   rhea 46401
6. idb33dd069 (biochemical reaction): Chenodeoxycholoyl-CoA [
    PEROXISOME] => Glycochenodeoxycholic acid [
   CYTOSOL] + Bile acid amidation defect [
   CYTOSOL]
   catalyst: Bile acid-CoA:amino acid 
N-acyltransferase [
   CYTOSOL] (species_99)
   rhea 49789
7. f9d9f (biochemical reaction): 5beta-cholestane-3alpha,7alpha,12alpha,26-tetrol ['Neutral' pathway

also known as 'Classic' pathway; More significant in adults.] => 3alpha,7alpha,12alpha-trihydroxy-5beta-cholestan-26-al ['Neutral' pathway

also known as 'Classic' pathway; More significant in adults.] + Sterol 27-hydroxylase deficiency ['Neutral' pathway

also known as 'Classic' pathway; More significant in adults.]
   catalyst: CYP27A1 ['Neutral' pathway

also known as 'Classic' pathway; More significant in adults.]
   Reactome R-HSA-192042